Inhibition of mTORC1 leads to MAPK pathway activation through a PI3K-dependent feedback loop in human cancer
Inhibition of mTORC1 leads to MAPK pathway activation through a PI3K-dependent feedback loop in human cancer. Arkaitz Carracedo, et al. J Clin Invest. 2008 Sep 2;118(9):3065-3074. PMC2518073, F8

Briefly, mTORC1 activation leads to PI3K and MAPK inhibition through a negative feedback loop stemming from S6K1 (left panel), while treatment with mTORC1 inhibitors results in a hyperactive RTK/IRS-1/PI3K pathway, increasing the signal toward the Ras-Raf1-MEK1/2-ERK pathway (middle panel). Therefore, the combination of MEK and mTORC1 inhibitors may provide a therapeutic benefit in the treatment of certain cancers through the abrogation of the feedback described in this study (right panel). Activated proteins are represented with blue circles and inhibition status with red squares.

Possible Homo sapiens genes, matched automatically to the figure's text: PDK1, IRS1, RAF1, TSC2, TSC1, RHEB
